Regulon: Rex regulon
Species: Arthrobacter aurescens TC1
Database: RegPrecise 3
Biological process: Energy metabolism
Effector: NADH
Regulator family: Rex
Regulator locus tag: AAur_3294
Regulog: Rex - Micrococcineae
Regulator type: Transcription factor
Regulation mode: repressor
Size: 7 genes in 5 operons
Method: comparative genomics reconstruction; positions are relative to the first gene's start codon

Regulated operons:
- ndh. Site: TAGTGAAGATTTTCACAA at -37 (score 6). Genes: ndh (AAur_1268): NADH dehydrogenase (EC 1.6.99.3).
- whiB. Site: TCGTGAATGTTTTCACAA at -58 (score 5.9). Genes: whiB (AAur_2682): WhiB-family transcriptional regulator involved in differentiation and sporulation.
- pdhA-pdhB-pdhC. Site: TTGTGAGTAGGGTCACAA at -184 (score 5.4). Genes: pdhA (AAur_1521): Pyruvate dehydrogenase E1 component, alpha subunit (EC 1.2.4.1); pdhB (AAur_1522): Pyruvate dehydrogenase E1 component, beta subunit (EC 1.2.4.1); pdhC (AAur_1523): Pyruvate dehydrogenase E2 (dihydrolipoamide acetyltransferase).
- pycA. Site: TTGTGATGGTTGCCACAA at -93 (score 5.1). Genes: pycA (AAur_1686): Pyruvate carboxyl transferase (EC 6.4.1.1).
- pckA. Site: ACGTGACCTTCGTCACTT at -166 (score 4.1). Genes: pckA (AAur_0832): Phosphoenolpyruvate carboxykinase [GTP] (EC 4.1.1.32).
